Reaction: L-cysteine:1-O-(2-amino-2-deoxy-alpha-D-glucopyranosyl)-1D-myo-inositol ligase (AMP-forming)
KEGG reaction R09591

## Equation
1-O-(2-Amino-2-deoxy-alpha-D-glucopyranosyl)-1D-myo-inositol + L-Cysteine + ATP <=> 1-O-[2-(L-Cysteinamido)-2-deoxy-alpha-D-glucopyranosyl]-1D-myo-inositol + AMP + Diphosphate

## Compounds
* ATP (C00002, C10H16N5O13P3)
* Diphosphate (C00013, H4P2O7)
* AMP (C00020, C10H14N5O7P)
* L-Cysteine (C00097, C3H7NO2S)
* 1-O-(2-Amino-2-deoxy-alpha-D-glucopyranosyl)-1D-myo-inositol (C19702, C12H23NO10)
* 1-O-[2-(L-Cysteinamido)-2-deoxy-alpha-D-glucopyranosyl]-1D-myo-inositol (C19703, C15H28N2O11S)

## Substrate-product pairs
* L-Cysteine / 1-O-[2-(L-Cysteinamido)-2-deoxy-alpha-D-glucopyranosyl]-1D-myo-inositol (RC00141)
* 1-O-(2-Amino-2-deoxy-alpha-D-glucopyranosyl)-1D-myo-inositol / 1-O-[2-(L-Cysteinamido)-2-deoxy-alpha-D-glucopyranosyl]-1D-myo-inositol (RC00166)

## Enzymes
* L-cysteine:1D-myo-inositol 2-amino-2-deoxy-alpha-D-glucopyranoside ligase (EC 6.3.1.13)
